Automatic matches of the figure's words to Homo sapiens gene names (unchecked): ACY1, IRS1, PDK1, TSC2, TSC1, RHEB

Caption: Neutral AA transporters and activation of the mTORC1 signaling pathway. This diagram shows the relation between neutral AA transport, intracellular AA concentration, and the mTORC1 growth signaling pathway in nonepithelial mammalian cells (see text for further details). A sequential relation between primary, secondary, and tertiary active transport systems (denoted as “I,” “II,” and “III,” respectively) contributes substantially to transport of LNAAs across cell membranes. Energy input is provided through ATP hydrolysis by the Na+/K+ pump (primary active transport). Note the operation of symport (cotransport) and antiport (exchange) mechanisms for AAs in series downstream of the Na+/ K+ pump. In epithelial cells, broad-scope neutral AA transporters provide both SNAAs and LNAAs coupled to ion fluxes by secondary active transport, lessening the requirement for step III. AA (principally LNAA) concentration and/or flux within intracellular compartments promotes recruitment of mTORC1 to lysosomes where it is activated by interactions with Rag and Rheb GTPases. Such activation of mTORC1, downstream of nutrient (AA) and growth factor (insulin) signals, stimulates protein synthesis and ribosome biogenesis by effector mechanisms as indicated. Both cytosolic and lysosomal AA sensors have been reported (see sections in text entitled “Plasma membrane AA transporters and cytosolic AA sensing upstream of mTORC1” and “AA transporters and lysosomal AA sensing upstream of mTORC1”). Remarkably little is known about the transporter or transporters mediating neutral AA uptake into lysosomes, although SLC38A7 has recently emerged as a candidate for this role (). Intracellular AA metabolism may also modulate growth factor signaling upstream of mTORC1 (, ). AA, amino acid; Akt/PKB, protein kinase B; AMPK, adenosine monophosphate activated protein kinase; ECF, extracellular fluid; ICF, intracellular fluid; IRS-1, insulin receptor substrate 1; LNAA, large neutral amino acid; mTORC1, mammalian target of rapamycin complex 1; PDK1, 3-phosphoinositide dependent protein kinase 1; PI3-K, phosphatidylinositide 3-kinase; Rag, Ras-related GTPase; Rheb, Ras homolog enriched in brain; SLC36A1, solute carrier 36A1; SNAA, small neutral amino acid; TSC1/2, tuberous sclerosis complex 1/2; V-ATPase, vacuolar H+-ATPase; 4E-BP1, eukaryotic initiation factor 4E binding protein 1.
Paper: Role of amino acid transporters in amino acid sensing. Peter M Taylor. Am J Clin Nutr. 2014 Jan;99(1):223S-230S. PMC3862456, F3
Pathway figure: Neutral AA transporters and activation of the mTORC1 signaling pathway
